MNXR140380: reaction in the MetaNetX namespace

Reaction: UDP (MNXM1102128) + quercetin 3-O-glucosyl-(1->2)-glucoside-7-O-rhamnoside (MNXM80361) = UDP-beta-L-rhamnose (MNXM1104675) + quercetin 3-O-beta-D-glucosyl-(1->2)-beta-D-glucoside (MNXM165097)
Mass and charge balanced.
Compounds:
- UDP (MNXM1102128; chebi:58223), C9H11N2O12P2, charge -3, SMILES O=C1C=CN([C@@H]2O[C@H](COP(=O)([O-])OP(=O)([O-])[O-])[C@@H](O)[C@H]2O)C(=O)N1
- quercetin 3-O-glucosyl-(1->2)-glucoside-7-O-rhamnoside (MNXM80361; metacycM:CPD-15021), C33H40O21, charge 0, SMILES C[C@@H]1O[C@H](OC2=CC3=C(C(=O)C(O[C@@H]4O[C@H](CO)[C@@H](O)[C@H](O)[C@H]4O[C@@H]4O[C@H](CO)[C@@H](O)[C@H](O)[C@H]4O)=C(C4=CC(O)=C(O)C=C4)O3)C(O)=C2)[C@H](O)[C@H](O)[C@H]1O
- UDP-beta-L-rhamnose (MNXM1104675; chebi:83836), C15H22N2O16P2, charge -2, SMILES C[C@@H]1O[C@H](OP(=O)([O-])OP(=O)([O-])OC[C@H]2O[C@@H](N3C=CC(=O)NC3=O)[C@H](O)[C@@H]2O)[C@H](O)[C@H](O)[C@H]1O
- quercetin 3-O-beta-D-glucosyl-(1->2)-beta-D-glucoside (MNXM165097; chebi:144438), C27H29O17, charge -1, SMILES O=C1C(O[C@@H]2O[C@H](CO)[C@@H](O)[C@H](O)[C@H]2O[C@@H]2O[C@H](CO)[C@@H](O)[C@H](O)[C@H]2O)=C(C2=CC(O)=C(O)C=C2)OC2=C1C(O)=CC([O-])=C2
EC numbers: 2.4.1

The same reaction in each source database:
- MetaCyc RXN-14011: UDP-beta-L-rhamnose + quercetin 3-O-beta-D-glucosyl-(1->2)-beta-D-glucoside => quercetin 3-O-glucosyl-(1->2)-glucoside-7-O-rhamnoside + UDP + H+
- ModelSEED rxn46062: H+ + UDP-L-rhamnose + QUOSP = UDP + quercetin 3-O-rhamnosyl(1->2)glucoside-7-O-rhamnoside
